MNXR143424: UDPglucose:Dolichyl-Phosphate Beta-D-Glucosyltransferase

Reaction: 10 UDP (MNXM1102128) + Dolichyl beta-D-glucosyl phosphate, human liver homolog (MNXM146386) = 10 UDP-alpha-D-glucose (MNXM1364019) + Dolichol phosphate, human liver homolog (MNXM145597)
Not balanced or not checked.
Compounds:
- UDP (MNXM1102128; chebi:58223), C9H11N2O12P2, charge -3, SMILES O=C1C=CN([C@@H]2O[C@H](COP(=O)([O-])OP(=O)([O-])[O-])[C@@H](O)[C@H]2O)C(=O)N1
- Dolichyl beta-D-glucosyl phosphate, human liver homolog (MNXM146386; biggM:dolglcp__L)
- UDP-alpha-D-glucose (MNXM1364019; chebi:58885), C15H22N2O17P2, charge -2, SMILES O=C1C=CN([C@@H]2O[C@H](COP(=O)([O-])OP(=O)([O-])O[C@H]3O[C@H](CO)[C@@H](O)[C@H](O)[C@H]3O)[C@@H](O)[C@H]2O)C(=O)N1
- Dolichol phosphate, human liver homolog (MNXM145597; biggM:dolp__L)

The same reaction in each source database:
- BiGG HMR_7278 (UDPglucose:Dolichyl-Phosphate Beta-D-Glucosyltransferase): 0.1 Dolichyl beta-D-glucosyl phosphate, human liver homolog + UDP C9H11N2O12P2 = 0.1 Dolichol phosphate, human liver homolog + UDPglucose
- BiGG UDPDOLPT_L (UDPglucose:dolichyl-phosphate beta-D-glucosyltransferase (liver)): UDP C9H11N2O12P2 + 0.1 Dolichyl beta-D-glucosyl phosphate, human liver homolog = UDPglucose + 0.1 Dolichol phosphate, human liver homolog
